Data on one enzyme class from the literature (BRENDA) (part 1 of 3)
Reaction: N1-acetylspermidine + O2 + H2O = putrescine + 3-acetamidopropanal + H2O2
Natural substrates and products in Arabidopsis thaliana: spermine + O2 + H2O -> spermidine + 3-aminopropanal + H2O2 [Kamada-Nobusada 2008, Moschou 2008, Fincato 2012, Fincato 2011]; AtPAO3 catalyzes the sequential conversion/oxidation of spermine to spermidine, and of spermidine to putrescine, thus exhibiting functional homology to the mammalian PAOs, but AtPAO3 does not catalyze the conversion of putrescine back to spermine [Moschou 2008]; spermidine + O2 + H2O -> putrescine + 3-aminopropanal + H2O2 [Moschou 2008]; spermidine + O2 + H2O -> putrescine + 3-aminobutanal + H2O2 [Fincato 2012, Fincato 2011]; N1-acetylspermidine + O2 + H2O -> putrescine + 3-acetamidopropanal + H2O2 [Fincato 2011]; N1-acetylspermine + O2 + H2O -> spermidine + N-acetyl-3-aminopropanal + H2O2 [Fincato 2011]
Substrates and products in Arabidopsis thaliana: no activity with agmatine, cadaverine, and putrescine [Moschou 2008]; substrate specificity of AtPAO3, the best substrate is Spd, whereas the N1-acetyl-derivatives of spermine and spermidine are oxidized less efficiently, no activity with diamines agmatine, cadaverine, and putrescine. AtPAO3 does not catalyze the conversion of putrescine back to spermine [Moschou 2008]; N1-acetylspermidine + O2 + H2O -> ? (weak activity) [Moschou 2008]; N1-acetylspermidine + O2 + H2O -> putrescine + 3-acetaminopropanal + H2O2 [Moschou 2008]; N1-acetylspermine + O2 + H2O -> ? (weak activity) [Moschou 2008]; N1-acetylspermine + O2 + H2O -> spermidine + 3-acetaminopropanal + H2O2 [Moschou 2008, Fincato 2010]; spermidine + O2 + H2O -> putrescine + 3-aminopropanal + H2O2 (best substrate) [Moschou 2008, Takahashi 2010]; comparative study of the catalytic properties of recombinant AtPAO1, AtPAO2, AtPAO3, and AtPAO4. All four enzymes strongly resemble their mammalian counterparts, being able to oxidize the common polyamines Spd and/or Spm through a polyamine backconversion pathway [Fincato 2010]; norspermine + O2 + H2O -> ? + H2O2 [Fincato 2010]; spermidine + O2 + H2O -> putrescine + 3-aminopropanal + H2O2 [Fincato 2010]; spermine + O2 + H2O -> spermidine + aminopropanal + H2O2 [Fincato 2010]; thermospermine + O2 + H2O -> ? + H2O2 [Fincato 2010]; N1-acetylspermine + O2 + H2O -> spermidine + 3-acetaminopropanal + H2O2 (about 10% of the activity with spermidine) [Takahashi 2010]; norspermine + O2 + H2O -> ? + H2O2 (about 40% of the activity with spermidine) [Takahashi 2010]; norspermine + O2 + H2O -> ? + H2O2 (about 45% of the activity with spermidine) [Takahashi 2010]; spermine + O2 + H2O -> spermidine + aminopropanal + H2O2 (about 60% of the activity with spermidine) [Takahashi 2010]; thermospermine + O2 + H2O -> ? + H2O2 (about 30% of the activity with spermidine) [Takahashi 2010]; AtPAO2 is equally active with spermine and spermidine [Fincato 2012]; AtPAO3 is twofold more active with spermidine than with spermine [Fincato 2012]; norspermine + O2 + H2O -> ? [Fincato 2011, Tavladoraki 2016]; thermospermine + O2 + H2O -> ? [Fincato 2011]; N1-acetylspermine + O2 + H2O -> spermidine + 3-acetamidopropanal + H2O2 [Tavladoraki 2016]; spermine + O2 + H2O -> spermidine + 3-aminopropanal + H2O2 [Tavladoraki 2016]; spermine + O2 + H2O -> spermidine + 3-aminopropanal + H2O2 (the enzyme AtPAO5 catabolizes the thermospermine and spermine tetraamines to spermidine and marginally to putrescine) [Tavladoraki 2016]
Substrates and products in Arabidopsis thaliana: thermospermine + O2 + H2O -> norspermidine + ? [Tavladoraki 2016]; thermospermine + O2 + H2O -> spermidine + ? (the enzyme AtPAO5 catabolizes the thermospermine and spermine tetraamines to spermidine and marginally to putrescine) [Tavladoraki 2016]; no activity with spermidine [Ahou 2014]; N1-acetylspermine + O2 + H2O -> ? (the enzyme AtPAO5 has a better activity as a dehydrogenase rather than as an oxidase. With the best electron acceptor (ferricenium), the best in vitro substrate for recombinant AtPAO5 is N1-acetylspermine) [Ahou 2014]; norspermine + O2 + H2O -> ? (the enzyme AtPAO5 has a better activity as a dehydrogenase rather than as an oxidase. With the best electron acceptor (ferricenium), the best in vitro substrate for recombinant AtPAO5 is N1-acetylspermine) [Ahou 2014]; spermine + O2 + H2O -> spermidine + 3-aminopropanal + H2O2 (the enzyme AtPAO5 has a better activity as a dehydrogenase rather than as an oxidase. With the best electron acceptor (ferricenium), the best in vitro substrate for recombinant AtPAO5 is N1-acetylspermine) [Ahou 2014]; thermospermine + O2 + H2O -> ? (the enzyme AtPAO5 has a better activity as a dehydrogenase rather than as an oxidase. With the best electron acceptor (ferricenium), the best in vitro substrate for recombinant AtPAO5 is N1-acetylspermine) [Ahou 2014]
Cofactors in Arabidopsis thaliana: FAD [Kamada-Nobusada 2008, Ahou 2014]; FAD (contains approximately 0.8 mol of FAD) [Moschou 2008]; FAD (0.8 mol FAD per mol of AtPAO3 protein) [Moschou 2008]; FAD (dependent on) [Fincato 2012, Fincato 2011]
Metals and ions in Arabidopsis thaliana: AtPAO4 is rapidly inactivated under high ionic strength conditions [Fincato 2011]
Inhibitors (-) in Arabidopsis thaliana: aminoguanidine [Moschou 2008]; guazatine [Moschou 2008, Fincato 2011]; N8-Acetylspermidine [Moschou 2008]; putrescine [Moschou 2008]
Ki in Arabidopsis thaliana: 0.000028 mM for guazatine (37°C, pH 7.0) [Moschou 2008]; 0.000028 mM for guazatine (pH 7.5, 37°C, recombinant AtPAO3) [Moschou 2008]; 0.00108 mM for aminoguanidine (37°C, pH 7.0) [Moschou 2008]; 0.0018 mM for aminoguanidine (pH 7.5, 37°C, recombinant AtPAO3) [Moschou 2008]; 0.0408 mM for N8-Acetylspermidine (37°C, pH 7.0) [Moschou 2008]; 0.0408 mM for N8-Acetylspermidine (pH 7.5, 37°C, recombinant AtPAO3) [Moschou 2008]; 0.0615 mM for putrescine (37°C, pH 7.0) [Moschou 2008]; 0.0615 mM for putrescine (pH 7.5, 37°C, recombinant AtPAO3) [Moschou 2008]
KM in Arabidopsis thaliana: 0.02 mM for N1-acetylspermine (pH 7.5, 37°C, recombinant AtPAO3) [Moschou 2008]; 0.042 mM for N1-acetylspermidine (pH 7.5, 37°C, recombinant AtPAO3) [Moschou 2008]; 0.204 mM for spermidine (37°C, pH 7.0) [Moschou 2008]; 0.204 mM for spermidine (pH 7.5, 37°C, recombinant AtPAO3) [Moschou 2008]; 0.588 mM for spermine (37°C, pH 7.0) [Moschou 2008]; 0.588 mM for spermine (pH 7.5, 37°C, recombinant AtPAO3) [Moschou 2008]; 1 mM for N1-acetylspermidine (37°C, pH 7.0) [Moschou 2008]; 2 mM for N1-acetylspermine (37°C, pH 7.0) [Moschou 2008]; 0.045 mM for norspermine (pH 7.5, temperature not specified in the publication) [Fincato 2010]; 0.05 mM for thermospermine (pH 7.5, temperature not specified in the publication) [Fincato 2010]; 0.233 mM for N1-acetylspermine (pH 7.5, temperature not specified in the publication) [Fincato 2010]; 0.27 mM for spermine (pH 7.5, temperature not specified in the publication) [Fincato 2010]; 0.274 mM for spermidine (pH 7.5, temperature not specified in the publication) [Fincato 2010]; 0.409 mM for spermidine (pH 7.5, temperature not specified in the publication) [Fincato 2010]; 0.58 mM for spermine (pH 7.5, temperature not specified in the publication) [Fincato 2010]; 2 mM for N1-acetylspermine (pH 7.5, temperature not specified in the publication) [Fincato 2010]; Michaelis-Menten kinetics [Fincato 2011]; 0.045 mM for norspermine (pH 7.5, 25°C, recombinant AtPAO3) [Fincato 2011]; 0.047 mM for spermine (pH 7.5, 25°C, recombinant AtPAO4) [Fincato 2011]; 0.05 mM for thermospermine (pH 7.5, 25°C, recombinant AtPAO3) [Fincato 2011]; 0.139 mM for spermidine (pH 7.5, 25°C, recombinant AtPAO4) [Fincato 2011]; 0.233 mM for N1-acetylspermine (pH 7.5, 25°C, recombinant AtPAO2) [Fincato 2011]; 0.27 mM for spermine (pH 7.5, 25°C, recombinant AtPAO2) [Fincato 2011]; 0.274 mM for spermidine (pH 7.5, 25°C, recombinant AtPAO3) [Fincato 2011]; 0.409 mM for spermidine (pH 7.5, 25°C, recombinant AtPAO2) [Fincato 2011]; 0.58 mM for spermine (pH 7.5, 25°C, recombinant AtPAO3) [Fincato 2011]; 2 mM for N1-acetylspermine (pH 7.5, 25°C, recombinant AtPAO3) [Fincato 2011]; 0.0046 mM for O2 (pH 7.5, 25°C, cosubstrate: N1-acetylspermine) [Ahou 2014]; 0.0051 mM for O2 (pH 7.5, 25°C, cosubstrate: thermospermine) [Ahou 2014]; 11 mM for O2 (pH 7.5, 25°C, cosubstrate: spermine) [Ahou 2014]
kcat in Arabidopsis thaliana: 0.02 s-1 for N1-acetylspermine (37°C, pH 7.0) [Moschou 2008]; 0.042 s-1 for N1-acetylspermidine (37°C, pH 7.0) [Moschou 2008]; 0.188 s-1 for spermine (37°C, pH 7.0) [Moschou 2008]; 0.188 s-1 for spermine (pH 7.5, 37°C, recombinant AtPAO3) [Moschou 2008]; 1 s-1 for N1-acetylspermidine (pH 7.5, 37°C, recombinant AtPAO3) [Moschou 2008]; 1.25 s-1 for spermidine (37°C, pH 7.0) [Moschou 2008]; 1.25 s-1 for spermidine (pH 7.5, 37°C, recombinant AtPAO3) [Moschou 2008]; 2 s-1 for N1-acetylspermine (pH 7.5, 37°C, recombinant AtPAO3) [Moschou 2008]; 0.02 s-1 for N1-acetylspermine (pH 7.5, temperature not specified in the publication) [Fincato 2010]; 0.4 s-1 for thermospermine (pH 7.5, temperature not specified in the publication) [Fincato 2010]; 0.5 s-1 for thermospermine (pH 7.5, temperature not specified in the publication) [Fincato 2010]; 0.8 s-1 for N1-acetylspermine (pH 7.5, temperature not specified in the publication) [Fincato 2010]; 1.1 s-1 for norspermine (pH 7.5, temperature not specified in the publication) [Fincato 2010]; 1.7 s-1 for spermine (pH 7.5, temperature not specified in the publication) [Fincato 2010]; 2.9 s-1 for norspermine (pH 7.5, temperature not specified in the publication) [Fincato 2010]; 3.4 s-1 for spermidine (pH 7.5, temperature not specified in the publication) [Fincato 2010]; 4.2 s-1 for spermine (pH 7.5, temperature not specified in the publication) [Fincato 2010]; 4.6 s-1 for spermidine (pH 7.5, temperature not specified in the publication) [Fincato 2010]; 0.014 s-1 for N1-acetylspermine (pH 7.5, 25°C, recombinant AtPAO4) [Fincato 2011]; 0.02 s-1 for N1-acetylspermine (pH 7.5, 25°C, recombinant AtPAO3) [Fincato 2011]; 0.1 s-1 for spermidine (pH 7.5, 25°C, recombinant AtPAO4) [Fincato 2011]; 0.1 s-1 for thermospermine (pH 7.5, 25°C, recombinant AtPAO4) [Fincato 2011]; 0.4 s-1 for thermospermine (pH 7.5, 25°C, recombinant AtPAO2) [Fincato 2011]; 0.45 s-1 for norspermine (pH 7.5, 25°C, recombinant AtPAO4) [Fincato 2011]; 0.5 s-1 for thermospermine (pH 7.5, 25°C, recombinant AtPAO3) [Fincato 2011]; 0.8 s-1 for N1-acetylspermine (pH 7.5, 25°C, recombinant AtPAO2) [Fincato 2011]; 1.1 s-1 for norspermine (pH 7.5, 25°C, recombinant AtPAO3) [Fincato 2011]; 1.7 s-1 for spermine (pH 7.5, 25°C, recombinant AtPAO3) [Fincato 2011]; 2.9 s-1 for norspermine (pH 7.5, 25°C, recombinant AtPAO2) [Fincato 2011]; 3.4 s-1 for spermidine (pH 7.5, 25°C, recombinant AtPAO3) [Fincato 2011]; 4.2 s-1 for spermine (pH 7.5, 25°C, recombinant AtPAO2) [Fincato 2011]
kcat in Arabidopsis thaliana: 4.6 s-1 for spermidine (pH 7.5, 25°C, recombinant AtPAO2) [Fincato 2011]; 4.6 s-1 for spermine (pH 7.5, 25°C, recombinant AtPAO4) [Fincato 2011]
kcat/KM in Arabidopsis thaliana: 0.01 mM-1 s-1 for N1-acetylspermine (pH 7.5, temperature not specified in the publication) [Fincato 2010]; 2.9 mM-1 s-1 for spermine (pH 7.5, temperature not specified in the publication) [Fincato 2010]; 3.4 mM-1 s-1 for N1-acetylspermine (pH 7.5, temperature not specified in the publication) [Fincato 2010]; 10 mM-1 s-1 for thermospermine (pH 7.5, temperature not specified in the publication) [Fincato 2010]; 11.2 mM-1 s-1 for spermidine (pH 7.5, temperature not specified in the publication) [Fincato 2010]; 12.4 mM-1 s-1 for spermidine (pH 7.5, temperature not specified in the publication) [Fincato 2010]; 15.6 mM-1 s-1 for spermine (pH 7.5, temperature not specified in the publication) [Fincato 2010]; 24.4 mM-1 s-1 for norspermine (pH 7.5, temperature not specified in the publication) [Fincato 2010]
Function in Arabidopsis thaliana: physiological function (pollen from mutants lacking expression of the peroxisomal-encoding AtPAO3 gene, is unable to induce the opening of the Ca2+-permeable channels in the presence of spermidine, resulting in reduced pollen tube growth and seed number. A high spermidine concentration triggers a Ca2+ influx beyond the optimal, which has adeleterious effect) [Wu 2010]; evolution (AtPAO2-AtPAO4 form a subfamily of polyamine oxxidases different from AtPAO1, EC 1.5.3.16, overview) [Fincato 2011]; metabolism (the enzyme is involved in the polyamine back-conversion pathway, overview) [Fincato 2011]; physiological function (plant PAOs oxidize the carbon at the endo-side of the N4-nitrogen of Spd and Spm, producing 4-aminobutanal and N-(3-aminopropyl)-4-aminobutanal, respectively, in addition to 1,3-diaminopropane and H2O2, and are considered to be involved in terminal catabolism of polyamines, physiological role(s) of the polyamine catabolic pathways in plants, overview. All AtPAOs characterized are involved in a polyamine backconversion pathway) [Fincato 2011]; malfunction (loss-of-function of AtPAO gene results to increased NADPH-oxidase-dependent production of superoxide anions but not H2O2, which activates the mitochondrial alternative oxidase pathway (AOX). On the contrary, overexpression of AtPAO3 results in an increased but balanced production of both H2O2 and superoxide anions) [Andronis 2014]; physiological function (the cross-talk of the enzyme with NADPH-oxidase balances intracellular superoxide anion/H2O2 which in turn affects the cytochrome-c pathway/alternative terminal oxidase pathway) [Andronis 2014]; physiological function (polyaminehomeostasis, plant growth, stress response) [Tavladoraki 2016]; physiological function (stress response) [Tavladoraki 2016]; malfunction (two loss-of-function atpao5 mutants and a 35S::AtPAO5 Arabidopsis transgenic line present phenotypical differences from the wild-type plants with regard to stem and root elongation, differences that are accompanied by changes in polyamine levels and the number of xylem vessels. It is shown that cytokinin treatment, which up-regulates AtPAO5 expression in roots, differentially affects protoxylem differentiation in 35S::AtPAO5, atpao5, and wild-type roots) [Alabdallah 2017]; physiological function (the enzyme is involved in the control of Therm-Spm homeostasis. It participates in the tightly controlled interplay between auxin and cytokinins that is necessary for proper xylem differentiation) [Alabdallah 2017]
Function in Arabidopsis thaliana: physiological function (the enzyme is a source of H2O2 generation in Arabidopsis guard cells and plays crucial roles in stomatal movement) [Hou 2013]; metabolism (the enzyme contributes to abscisic acid mediated plant developmental processes) [Wimalasekera 2015]; physiological function (potential contributory function of the enzyme AtPAO2 in NO-mediated effects on root growth) [Wimalasekera 2015]; physiological function (the enzyme has a function in abscisic acid modulating vegetative growth and in root architecture) [Wimalasekera 2015]; physiological function (isoforms Pao1 and Pao2 single mutant lines display altered responses to Pseudomonas syringae, and an increased susceptibility is found in the Pao1/Pao2 double mutant. These mutant lines show disturbed contents of ROS (H2O2 and O2- radical) and altered activities of superoxide dismutase, catalase and respiratory burst oxidase homologue enzymes both in infected and control plants) [Jasso-Robles 2020]
Expression in Arabidopsis thaliana: up-regulated (AtPAO3 mRNA rapidly accumulats in wounded plants 1 h after wounding and returns to almost basal levels 6 h thereafter. Seedlings treated with flagellin 22, a pathogen elicitor that activates the plant basal defense, exhibits AtPAO3 induction after the 6-h time point, with constant increase up to 24 h) [Moschou 2008]; up-regulated (positive regulation of AtPAO5 expression by polyamines at the transcriptional and post-transcriptional level) [Ahou 2014]; down-regulated (AtPAO2 uORF has a regulatory role in regulating AtPAO2 expression. The fact that uORFs are commonly found in plant polyamine oxidase genes is relevant, implying that regulatory elements in the 5'-UTR of polyamine biosynthetic and catabolic genes might finely control the intracellular concentration of polyamines in plant development and stress responses) [Guerrero-Gonzalez 2014]; up-regulated (AtPAO2 uORF has a regulatory role in regulating AtPAO2 expression. The fact that uORFs are commonly found in plant polyamine oxidase genes is relevant, implying that regulatory elements in the 5'-UTR of polyamine biosynthetic and catabolic genes might finely control the intracellular concentration of polyamines in plant development and stress responses) [Guerrero-Gonzalez 2014]; down-regulated (the peptide derived from the AtPAO2 uORF is necessary for translational regulation of the AtPAO2 mORF) [Guerrero-Gonzalez 2016]; up-regulated (NO3- induced AtPAO2::GUS expression is quenched by the presence of NH4+ in the growth medium and abscisic acid-induced AtPAO2::GUS expression is more prominent when the plants are grown on NO3- as the only N source. PAO2OX (an AtPAO2 over-expressing transgenic line) is partially unresponsive to abscisic acid in some growth conditions depending on N-source, pao2 mutants being often more sensitive to abscisic acid than the similarly grown WT) [Wimalasekera 2015]; up-regulated (NO3- induced AtPAO2::GUS expression is quenched by the presence of NH4+ in the growth medium and abscisic acid-induced AtPAO2::GUS expression was more prominent when the plants are grown on NO3- as the only N source) [Wimalasekera 2015]; up-regulated (isoforms PAO1 and PAO2 genes are transcriptionally up-regulated in plants infected by Pseudomonas syringae) [Jasso-Robles 2020]
Localisation in Arabidopsis thaliana: peroxisome [Kamada-Nobusada 2008, Fincato 2012, Fincato 2011, Andronis 2014]; peroxisome (isozyme AtPAO3 contains a peroxisomal targeting motif at the C terminus) [Moschou 2008]; cytosol [Fincato 2012, Tavladoraki 2016, Ahou 2014]
Source tissue in Arabidopsis thaliana: cotyledon (greening) [Kamada-Nobusada 2008]; flower [Kamada-Nobusada 2008]; leaf [Kamada-Nobusada 2008]; isozyme AtPAO3 is abundantly expressed in all tissues [Kamada-Nobusada 2008]; root [Kamada-Nobusada 2008, Fincato 2012]; seedling [Kamada-Nobusada 2008, Moschou 2008, Fincato 2012, Fincato 2011, Jasso-Robles 2020]; silique [Kamada-Nobusada 2008, Fincato 2012]; stem [Kamada-Nobusada 2008, Fincato 2012]; leaf (mostly expressed in the leaves) [Moschou 2008]; leaf (most expression of AtPAO3) [Moschou 2008]; root (low expression of AtPAO3) [Moschou 2008]; anther (expression at higher extent in the later growth stage within restricted parts of the organs, such as shoot meristem, leaf petiole and also in anther) [Takahashi 2010]; cotyledon (PAO3 promoter activity is detected in cotyledon, distal portion of root, boundary region of mature rosette leaf and in filaments of flower) [Takahashi 2010]; flower (expression is constitutive, but highest in flower organ) [Takahashi 2010]; leaf (expression at higher extent in the later growth stage within restricted parts of the organs, such as shoot meristem, leaf petiole and also in anther) [Takahashi 2010]; leaf (PAO3 promoter activity is detected in cotyledon, distal portion of root, boundary region of mature rosette leaf and in filaments of flower) [Takahashi 2010]; expression is constitutive, but highest in flower organ. PAO3 promoter activity is detected in cotyledon, distal portion of root, boundary region of mature rosette leaf and in filaments of flower [Takahashi 2010]; root (PAO3 promoter activity is detected in cotyledon, distal portion of root, boundary region of mature rosette leaf and in filaments of flower) [Takahashi 2010]; root tip (of seedling) [Takahashi 2010]; shoot (expression at higher extent in the later growth stage within restricted parts of the organs, such as shoot meristem, leaf petiole and also in anther) [Takahashi 2010]; pollen tube [Wu 2010]; Columnella muscle [Fincato 2012]; flower (in anthers and in particular in anther tapetal cells, localized in the anther-filament junction site, localized in sepals, petals and pistils, but not in pollen grains) [Fincato 2012]; flower (present in very young flower buds, later during flower development in pistils and anthers, especially in pistil walls and septum of young flowers. Anther filaments, pollen grains, nectar andguard cells of sepals are stained too, pollen staining persists during pollination and pollen tube growth) [Fincato 2012]
Source tissue in Arabidopsis thaliana: flower (present very early during flower development. As flower development proceeds and before pollen maturation, strong staining appeared in pistils (stigma and ovary wall), which gradually decreases and finally disappears) [Fincato 2012]; flower bud [Fincato 2012]; flower bud (already in very young, completely closed flower buds) [Fincato 2012]; guard cell [Fincato 2012]; hypocotyl [Fincato 2012]; expression pattern of AtPAO2 during seedling and flower growth and development through analysis of promoter activity in AtPAO::GUS transgenic Arabidopsis thaliana plants. AtPAO2 is mostly expressed in the quiescent center, columella initials and pollen [Fincato 2012]; expression pattern of AtPAO3 during seedling and flower growth and development through analysis of promoter activity in AtPAO::GUS transgenic Arabidopsis thaliana plants. AtPAO3 is mostly expressed in columella, guard cells and pollen [Fincato 2012]; expression pattern of AtPAO5 during seedling and flower growth and development through analysis of promoter activity in AtPAO::GUS transgenic Arabidopsis thaliana plants. AtPAO5 is mostly expressed in the vascular system of roots and hypocotyls [Fincato 2012]; petal [Fincato 2012]; pistil [Fincato 2012]; pollen [Fincato 2012]; pollen (in mature pollen grains during pollination and pollen tube growth) [Fincato 2012]; receptacle [Fincato 2012]; seed [Fincato 2012]; sepal [Fincato 2012]
Post-translational modification in Arabidopsis thaliana: flavoprotein [Kamada-Nobusada 2008]
Variants in Arabidopsis thaliana: homozygous lines of T-DNA insertional mutant of Arabidopsis thaliana SALK_121288 for the AtPAO3 gene [Fincato 2011]
Subunits in Arabidopsis thaliana: x * 54100, calculated from sequence [Moschou 2008]; x * 54100, AtPAO3, sequence calculation [Moschou 2008]
Molecular weight in Arabidopsis thaliana: 54100 Da (x * 54100, calculated from sequence) [Moschou 2008]; 54100 Da (x * 54100, AtPAO3, sequence calculation) [Moschou 2008]
pH optimum in Arabidopsis thaliana: 7.5 [Moschou 2008, Fincato 2011]; 7-8 (dependent on the substrate) [Fincato 2011]; 7.5 (assay at) [Fincato 2011]; 7.5-8 [Ahou 2014]
pH range in Arabidopsis thaliana: AtPAO3 pH profile [Moschou 2008]; 7-8.5 (pH 7: about 95% of maximal activity, pH 8.5: about 55% of maximal activity) [Moschou 2008]
Temperature optimum in Arabidopsis thaliana: 37 °C [Moschou 2008]; 37 °C (at higher temperatures, AtPAO3 is quickly inactivated) [Moschou 2008]; 25 °C (assay at) [Fincato 2011]
Temperature range in Arabidopsis thaliana: 30-40 °C (30°C: about 85% of maximal activity, 40°C: about 60% of maximal activity) [Moschou 2008]
pI in Arabidopsis thaliana: 5.81 (calculated from sequence) [Moschou 2008]; 5.81 (AtPAO3, sequence calculation) [Moschou 2008]
Cloning in Arabidopsis thaliana: transient expression of isozyme AtPAO3 in Arabidopsis thaliana root cell peroxisomes as monomeric red fluorescent protein fusion protein [Kamada-Nobusada 2008]; AtPAO3, expression as GFP-tagged enzyme in plant cells, expression of AtPAO3 fused to the maltose-binding protein in Escherichia coli strain BL21 in a temperature-dependent manner, overview [Moschou 2008]; expression in Escherichia coli [Moschou 2008]; gene AtPAO2, construction of AtPAO::GUS transgenic Arabidopsis thaliana plants [Fincato 2012]; gene AtPAO3, construction of AtPAO::GUS transgenic Arabidopsis thaliana plants [Fincato 2012]; gene AtPAO5, construction of AtPAO::GUS transgenic Arabidopsis thaliana plants [Fincato 2012]; AtPAO2, DNA and amino acid sequence determination and analysis, intron/exon organization, sequence comparisons, expression of His6-tagged enzyme in Escherichia coli, expression of GFP-tagged AtPAO3 in Arabidopsis thaliana plants using the Agrobacterium tumefaciens (strain C58C1)-mediated floral dip transformation method [Fincato 2011]; AtPAO3, DNA and amino acid sequence determination and analysis, intron/exon organization, sequence comparisons, recombinant expression as maltose-binding protein fusion protein in Escherichia coli, and expression of GFP-tagged AtPAO3 in transgenic Arabidopsis thaliana plants using the Agrobacterium tumefaciens (strain C58C1)-mediated floral dip transformation method resulting in increased putrescine levels after feeding of exogenous spermidine [Fincato 2011]; AtPAO4, DNA and amino acid sequence determination and analysis, intron/exon organization, sequence comparisons, expression of His6-tagged enzyme in Escherichia coli, expression of GFP-tagged AtPAO3 in Arabidopsis thaliana plants using the Agrobacterium tumefaciens (strain C58C1)-mediated floral dip transformation method [Fincato 2011]
Purification in Arabidopsis thaliana: recombinant AtPAO3 fused to the maltose-binding protein from Escherichia coli [Moschou 2008]; recombinant His6-tagged enzyme from Escherichia coli by nickel affinity chromatography [Fincato 2011]; recombinant maltose-binding protein fusion enzyme from Escherichia coli by amylose affinity chromatography [Fincato 2011]

Enzyme: EC 1.5.3.17: non-specific polyamine oxidase.
Class: Oxidoreductases > Acting on the CH-NH group of donors > With oxygen as acceptor
Synonyms: AtPAO2, AtPAO3, AtPAO4, AtPAO5, Bjpao1, Bjpao2, Fms1, OsPAO1, PAO, PAO1, PAO2, PAO3, PAO5, polyamine oxidase 1, SelPAO5, T-Spm oxidase, thermospermine oxidase
BRENDA pathways: alanine metabolism; tryptophan metabolism
KEGG pathways: Arginine and proline metabolism; Pantothenate and CoA biosynthesis; Tryptophan metabolism; beta-Alanine metabolism
MetaCyc pathways: L-tryptophan degradation VI (via tryptamine); L-tryptophan degradation X (mammalian, via tryptamine); beta-alanine biosynthesis IV; spermine and spermidine degradation I; spermine and spermidine degradation III
Protein in Arabidopsis thaliana: PAO3 (Q9LYT1) (isozyme AtPAO3) [Kamada-Nobusada 2008]; PAO3 (Q9LYT1) (PAO3 (Q9LYT1): isozyme AtPAO3) [Moschou 2008]; PAO3 (Q9LYT1), PAO2 (Q9SKX5) (PAO3 (Q9LYT1): isoform PAO3; PAO2 (Q9SKX5): isoform PAO2) [Fincato 2010]; PAO3 (Q9LYT1), PAO2 (Q9SKX5) (PAO3 (Q9LYT1): PAO3; PAO2 (Q9SKX5): PAO2) [Takahashi 2010]; PAO3 (Q9LYT1) (PAO3) [Wu 2010]; PAO3 (Q9LYT1), PAO2 (Q9SKX5), PAO5 (Q9SU79) (PAO3 (Q9LYT1): AtPAO3; PAO2 (Q9SKX5): AtPAO2; PAO5 (Q9SU79): AtPAO5) [Fincato 2012]; PAO3 (Q9LYT1), PAO2 (Q9SKX5) (PAO3 (Q9LYT1): gene AtPAO3) [Fincato 2011]; PAO3 (Q9LYT1) [Andronis 2014]; PAO1 (Q9FNA2), PAO5 (Q9SU79) [Tavladoraki 2016]; PAO5 (Q9SU79) [Ahou 2014, Alabdallah 2017]; PAO2 (Q9SKX5) [Hou 2013, Guerrero-Gonzalez 2014, Guerrero-Gonzalez 2016, Wimalasekera 2015]; PAO1 (Q9FNA2), PAO2 (Q9SKX5) (PAO1 (Q9FNA2): isoform PAO1; PAO2 (Q9SKX5): isoform PAO2) [Jasso-Robles 2020]
Names used in Arabidopsis thaliana: AtPAO3 [Kamada-Nobusada 2008, Moschou 2008, Fincato 2011, Andronis 2014]; PAO [Moschou 2008]; PAO2 [Fincato 2010, Fincato 2012, Wimalasekera 2015, Jasso-Robles 2020]; PAO3 [Fincato 2010, Fincato 2012]; PAO5 [Fincato 2012, Tavladoraki 2016]; AtPAO2 [Fincato 2011, Hou 2013, Guerrero-Gonzalez 2014, Guerrero-Gonzalez 2016, Wimalasekera 2015]; AtPAO4 [Fincato 2011]; PAO1 [Tavladoraki 2016]; AtPAO5 [Ahou 2014, Alabdallah 2017]

References:
[Kamada-Nobusada 2008] Kamada-Nobusada, T.; Hayashi, M.; Fukazawa, M.; Sakakibara, H.; Nishimura, M. A putative peroxisomal polyamine oxidase, AtPAO4, is involved in polyamine catabolism in Arabidopsis thaliana (2008), Plant Cell Physiol., 49, 1272-1282.
[Moschou 2008] Moschou, P.N.; Sanmartin, M.; Andriopoulou, A.H.; Rojo, E.; Sanchez-Serrano, J.J.; Roubelakis-Angelakis, K.A. Bridging the gap between plant and mammalian polyamine catabolism: a novel peroxisomal polyamine oxidase responsible for a full back-conversion pathway in Arabidopsis (2008), Plant Physiol., 147, 1845-1857.
[Fincato 2010] Fincato, P.; Moschou, P.N.; Spedaletti, V.; Tavazza, R.; Angelini, R.; Federico, R.; Roubelakis-Angelakis, K.A.; Tavladoraki, P. Functional diversity inside the Arabidopsis polyamine oxidase gene family (2010), J. Exp. Bot., 6, 1155-1168.
[Takahashi 2010] Takahashi, Y.; Cong, R.; Sagor, G.H.; Niitsu, M.; Berberich, T.; Kusano, T. Characterization of five polyamine oxidase isoforms in Arabidopsis thaliana (2010), Plant Cell Rep., 29, 955-965.
[Wu 2010] Wu, J.; Shang, Z.; Wu, J.; Jiang, X.; Moschou, P.N.; Sun, W.; Roubelakis-Angelakis, K.A.; Zhang, S. Spermidine oxidase-derived H2O2 regulates pollen plasma membrane hyperpolarization-activated Ca(2+)-permeable channels and pollen tube growth (2010), Plant J., 63, 1042-1053.
[Fincato 2012] Fincato, P.; Moschou, P.N.; Ahou, A.; Angelini, R.; Roubelakis-Angelakis, K.A.; Federico, R.; Tavladoraki, P. The members of Arabidopsis thaliana PAO gene family exhibit distinct tissue- and organ-specific expression pattern during seedling growth and flower development (2012), Amino Acids, 42, 831-841.
[Fincato 2011] Fincato, P.; Moschou, P.N.; Spedaletti, V.; Tavazza, R.; Angelini, R.; Federico, R.; Roubelakis-Angelakis, K.A.; Tavladoraki, P. Functional diversity inside the Arabidopsis polyamine oxidase gene family (2011), J. Exp. Bot., 62, 1155-1168.
[Andronis 2014] Andronis, E.A.; Moschou, P.N.; Toumi, I.; Roubelakis-Angelakis, K.A. Peroxisomal polyamine oxidase and NADPH-oxidase cross-talk for ROS homeostasis which affects respiration rate in Arabidopsis thaliana (2014), Front. Plant Sci., 5, 132 .
[Tavladoraki 2016] Tavladoraki, P.; Cona, A.; Angelini, R. Copper-containing amine oxidases and FAD-dependent polyamine oxidases are key players in plant tissue differentiation and organ development (2016), Front. Plant Sci., 7, 824.
[Ahou 2014] Ahou, A.; Martignago, D.; Alabdallah, O.; Tavazza, R.; Stano, P.; Macone, A.; Pivato, M.; Masi, A.; Rambla, J.L.; Vera-Sirera, F.; Angelini, R.; Federico, R.; Tavladoraki, P. A plant spermine oxidase/dehydrogenase regulated by the proteasome and polyamines (2014), J. Exp. Bot., 65, 1585-1603 .
[Alabdallah 2017] Alabdallah, O.; Ahou, A.; Mancuso, N.; Pompili, V.; Macone, A.; Pashkoulov, D.; Stano, P.; Cona, A.; Angelini, R.; Tavladoraki, P. The Arabidopsis polyamine oxidase/dehydrogenase 5 interferes with cytokinin and auxin signaling pathways to control xylem differentiation (2017), J. Exp. Bot., 68, 997-1012 .
[Hou 2013] Hou, Z.; Liu, G.; Hou, L.; Wang, L.; Liu, X. Regulatory function of polyamine oxidase-generated hydrogen peroxide in ethylene-induced stomatal closure in Arabidopsis thaliana (2013), J. Integr. Agric., 12, 251-262 .
[Guerrero-Gonzalez 2014] Guerrero-Gonzalez, M.L.; Rodriguez-Kessler, M.; Jimenez-Bremont, J.F. uORF, a regulatory mechanism of the Arabidopsis polyamine oxidase 2 (2014), Mol. Biol. Rep., 41, 2427-2443 .
[Guerrero-Gonzalez 2016] Guerrero-Gonzalez, M.L.; Ortega-Amaro, M.A.; Juarez-Montiel, M.; Jimenez-Bremont, J.F. Arabidopsis Polyamine oxidase-2 uORF is required for downstream translational regulation (2016), Plant Physiol. Biochem., 108, 381-390 .
[Wimalasekera 2015] Wimalasekera, R.; Schaarschmidt, F.; Angelini, R.; Cona, A.; Tavladoraki, P.; Scherer, G.F. Polyamine oxidase 2 of Arabidopsis contributes to ABA mediated plant developmental processes (2015), Plant Physiol. Biochem., 96, 231-240 .
[Jasso-Robles 2020] Jasso-Robles, F.; Gonzalez, M.; Pieckenstain, F.; Ramixadrez-Garcixada, J.; Guerrero-Gonzalez, M.; Jimenez-Bremont, J.; Rodriguez-Kessler, M. Decrease of Arabidopsis PAO activity entails increased RBOH activity, ROS content and altered responses to Pseudomonas (2020), Plant Sci., 292, 110372 .